aloxistatin
Rattus norvegicus, Comparative Toxicogenomics Database, MeSH C108192

Interactions in context:
- [Swainsonine co-treated with aloxistatin] results in increased cleavage of CASP3 protein (PMID 33186601)

Effects on cell and tissue processes:
- aloxistatin results in increased apoptotic process, in Kidney Tubules, Epithelial Cells (PMID 33186601)
- [Swainsonine co-treated with aloxistatin] results in increased apoptotic process, in Kidney Tubules, Epithelial Cells (PMID 33186601)
- aloxistatin results in increased protein lipidation, in Kidney Tubules, Epithelial Cells (PMID 33186601)
- [Swainsonine co-treated with aloxistatin] results in increased protein lipidation, in Kidney Tubules, Epithelial Cells (PMID 33186601)
